# Ttpa, tocopherol (alpha) transfer protein (Mus musculus)

Lipid-related gene in the LIPID MAPS Proteome Database (LMP000911). Gene ID 50500. UniProt Q499J3.

Synonyms: alpha-TTP
Map Location: 4 A3 4 7.76 cM
Similarity: Contains CRAL-TRIO domain.
GO function: transporter activity (IEA); vitamin E binding (TAS)
GO process: embryonic placenta development (IMP); intracellular pH reduction (IEA); negative regulation of cell death (IEA); placenta development (IMP); response to nutrient (IEA); response to pH (IEA); vitamin E metabolic process (IMP)
GO component: cytoplasm (TAS); cytosol (IEA); late endosome (IEA)
Domains: CRAL-TRIO domain; CRAL/TRIO, N-terminal domain; Cellular retinaldehyde binding/alpha-tocopherol transport